PTAFR: pathway-derived functional interactions
Reactome functional interaction network. Organism: Homo sapiens.

PTAFR is acted on by [catalysis, shared input] CYSLTR1, CYSLTR2.
PTAFR is acted on by [expression control] NFKB1, SPI1.
PTAFR is functionally linked, without direction, to [same complex, shared input] GNA11, GNA14, GNA15, GNAQ, GNB1, GNG2.